A glycan

Properties
* Mass: 1799.6 (Cer)
* Composition: (Gal)4 (Glc)1 (GlcNAc)2 (Neu5Ac)2 (Cer)1

This glycan is (Gal)4 (Glc)1 (GlcNAc)2 (Neu5Ac)2 (Cer)1.
KEGG glycan G04033

Cross-references
* CCSD
* GlyTouCan: G49299WO
* JCGGDB: JCGG-STR000469
